Pathway: Taste transduction
KEGG reference pathway map04742
Class: Organismal Systems > Sensory system

Five basic tastes are recognized by humans and most other animals - bitter, sweet, sour, salty and umami. In vertebrates, taste stimuli are detected by taste receptor cells (TRCs). At least three distinct cell types are found in mammalian taste buds : type I cells, type II cells, and type III cells. Type I cells express epithelial sodium channel (ENaC) and are considered to be the major mediator of perception of low salt. In type II cells, transduction of bitter, sweet and umami is mediated by a canonical PLC-beta/IP3-signaling cascade, which culminates in the opening of the TRPM5 ion channel. This produces a depolarization that may allow CALMH1 channels to open and release ATP, which serves as a neurotransmitter to activate closely associated nerve afferents expressing P2X2, P2X3 receptors and adjacent type III cells expressing P2Y4 receptors. Type II taste cells also secrete acetylcholine (ACh) that appears to stimulate muscarinic receptors, specifically M3, on the same or neighboring Type II cells. This muscarinic feedback augments taste-evoked release of ATP. In type III cells, sour taste is initiated when protons enter through apically located proton-selective ion channels: polycystic kidney disease 2-like 1 protein (PKD2L1) and polycystic kidney disease 1-like 3 protein (PKD1L3) channels. Weak acids may also activate sour cells by penetrating the cell membrane and leading to closure of resting K+ channels and membrane depolarization. Further, voltage-gated Ca2+ channels are activated and release vesicular serotonin (5-HT), norepinephrine (NE) and gamma-aminobutyric acid (GABA). 5-HT and GABA provide negative paracrine feedback onto receptor cells by activating 5-HT1A and GABAA, GABAB receptors, respectively. 5-HT also functions as a transmitter between presynaptic cells and the sensory afferent.

Interactions and regulation:
Key: -> activation, -| inhibition, => induced expression, =| repressed expression, --- binding, -+- dissociation, ..> indirect effect, -/- lost interaction, ... state change.
Saccharin sodium anhydrous/Acesulfame potassium (NF)/Cyclamate -> the complex of TAS1R3 + TAS1R2
the complex of TAS1R3 + TAS1R2 -> GNAT3/GNB3/GNG13
GNAT3/GNB3/GNG13 -> PLCB; PDE1
PLCB -> D-myo-Inositol 1,4,5-trisphosphate
D-myo-Inositol 1,4,5-trisphosphate -> ITPR3
Sucrose/D-Fructose/D-Glucose -> the complex of TAS1R3 + TAS1R2
D-Phenylalanine/D-Alanine/D-Serine -> the complex of TAS1R3 + TAS1R2
ADCY4/ADCY6/ADCY8 -> 3',5'-Cyclic AMP
3',5'-Cyclic AMP -> PKA
TAS1R2 --- TAS1R3
Calcium cation -> TRPM5
SCN2A/SCN3A/SCN9A -> CALHM1
GMP -> GRM1/GRM4; the complex of TAS1R1 + TAS1R3
the complex of TAS1R1 + TAS1R3 -> GNAT3/GNB3/GNG13
IMP -> GRM1/GRM4; the complex of TAS1R1 + TAS1R3
L-Glutamate -> GRM1/GRM4; the complex of TAS1R1 + TAS1R3
TAS1R1 --- TAS1R3
Acetylcholine -> CHRM3
CHRM3 -> CALHM1 (indirect effect)
ATP -> P2RX2; P2RX3; P2RY1; P2RY4
Hydrochloric acid -> the complex of PKD2L1 + PKD1L3
Citrate -> the complex of PKD2L1 + PKD1L3
(S)-Malate -> the complex of PKD2L1 + PKD1L3
PKD1L3 --- PKD2L1
4-Aminobutanoate -> GABBR; GABRA
Serotonin -> HTR1
Serotonin -> HTR3 (binding/association)

Orthologs on the map:
adenosinetriphosphatase (ENTPD2, K01509) [EC 3.6.1.-]: human ENTPD2
muscarinic acetylcholine receptor M3 (CHRM3, K04131): human CHRM3
5-hydroxytryptamine receptor 1 (HTR1, K04153): human HTR1A, HTR1B, HTR1D, HTR1E, HTR1F
P2Y purinoceptor 1 (P2RY1, K04270): human P2RY1
P2Y purinoceptor 4 (P2RY4, K04271): human P2RY4
voltage-dependent calcium channel P/Q type alpha-1A (CACNA1A, CAV2.1, K04344): human CACNA1A
protein kinase A (PKA, K04345) [EC 2.7.11.11]: human PRKACA, PRKACB, PRKACG, PRKX; budding yeast TPK1, TPK3, TPK2
guanine nucleotide-binding protein G(I)/G(S)/G(O) subunit gamma-13 (GNG13, K04547): human GNG13
metabotropic glutamate receptor 1 (GRM1, K04603): human GRM1
metabotropic glutamate receptor 4 (GRM4, K04607): human GRM4
gamma-aminobutyric acid type B receptor (GABBR, K04615): human GABBR1, GABBR2
taste receptor type 1 member 1 (TAS1R1, K04624): human TAS1R1
taste receptor type 1 member 2 (TAS1R2, K04625): human TAS1R2
taste receptor type 1 member 3 (TAS1R3, K04626): human TAS1R3
5-hydroxytryptamine receptor 3 (HTR3, K04819): human HTR3C, HTR3D, HTR3E, HTR3A, HTR3B
amiloride-sensitive sodium channel subunit alpha (SCNN1A, ENACA, K04824): human SCNN1A
amiloride-sensitive sodium channel subunit beta (SCNN1B, ENACB, K04825): human SCNN1B
amiloride-sensitive sodium channel subunit gamma (SCNN1G, ENACG, K04827): human SCNN1G
acid-sensing ion channel 2 (ASIC2, ACCN1, K04828): human ASIC2
voltage-gated sodium channel type II alpha (SCN2A, NAV1.2, K04834): human SCN2A
voltage-gated sodium channel type III alpha (SCN3A, NAV1.3, K04836): human SCN3A
voltage-gated sodium channel type IX alpha (SCN9A, NAV1.7, K04841): human SCN9A
voltage-dependent calcium channel L type alpha-1C (CACNA1C, CAV1.2, K04850): human CACNA1C
potassium channel subfamily K member 5 (KCNK5, K2P5.1, K04916): human KCNK5
hyperpolarization activated cyclic nucleotide-gated potassium channel 4 (HCN4, K04957): human HCN4
inositol 1,4,5-triphosphate receptor type 3 (ITPR3, K04960): human ITPR3
transient receptor potential cation channel subfamily M member 5 (TRPM5, K04980): human TRPM5
polycystin 1L3 (PKD1L3, K04989): human PKD1L3
polycystin 2L1 (PKD2L1, K04990): human PKD2L1
gamma-aminobutyric acid receptor subunit alpha (GABRA, K05175): human GABRA1, GABRA2, GABRA3, GABRA4, GABRA5, GABRA6
P2X purinoceptor 2 (P2RX2, K05216): human P2RX2
P2X purinoceptor 3 (P2RX3, K05217): human P2RX3
phosphatidylinositol phospholipase C, beta (PLCB, K05858) [EC 3.1.4.11]: human PLCB1, PLCB2, PLCB3, PLCB4
guanine nucleotide-binding protein G(I)/G(S)/G(T) subunit beta-3 (GNB3, K07825): human GNB3
adenylate cyclase 4 (ADCY4, K08044) [EC 4.6.1.1]: human ADCY4
adenylate cyclase 6 (ADCY6, K08046) [EC 4.6.1.1]: human ADCY6
adenylate cyclase 8 (ADCY8, K08048) [EC 4.6.1.1]: human ADCY8
taste receptor type 2 (TAS2R, K08474): human TAS2R39, TAS2R40, TAS2R41, TAS2R43, TAS2R31, TAS2R45, TAS2R46, TAS2R30, TAS2R19, TAS2R20, TAS2R50, TAS2R60, TAS2R42, TAS2R3, TAS2R4, TAS2R16, TAS2R1, TAS2R9, TAS2R8, TAS2R7, TAS2R13, TAS2R10, TAS2R14, TAS2R5, TAS2R38
calcium/calmodulin-dependent 3',5'-cyclic nucleotide phosphodiesterase (PDE1, K13755) [EC 3.1.4.17]: human PDE1A, PDE1C, PDE1B
guanine nucleotide-binding protein G(t) subunit alpha 3 (GNAT3, K19729): human GNAT3
calcium homeostasis modulator protein 1 (CALHM1, K19738): human CALHM1

Compounds:
ATP (C00002)
ADP (C00008)
AMP (C00020)
L-Glutamate (C00025)
D-Glucose (C00031)
Calcium cation (C00076)
H+ (C00080)
Sucrose (C00089)
D-Fructose (C00095)
IMP (C00130)
D-Alanine (C00133)
GMP (C00144)
(S)-Malate (C00149)
Citrate (C00158)
Maltose (C00208)
Potassium cation (C00238)
4-Aminobutanoate (C00334)
L-Noradrenaline (C00547)
3',5'-Cyclic AMP (C00575)
D-Serine (C00740)
Serotonin (C00780)
D-myo-Inositol 1,4,5-trisphosphate (C01245)
Hydrochloric acid (C01327)
Sodium cation (C01330)
Salicin (C01451)
Acetylcholine (C01996)
D-Phenylalanine (C02265)
Quinine (C06526)
Aspartame (C11045)
Saccharin (C12283)
Saccharin sodium anhydrous (C12284)
Cyclamate (C19378)

Related pathways:
Calcium signaling pathway (map04020)

Cross-references:
GO: 0050909

References:
Liman ER et al. Peripheral coding of taste. Neuron 81:984-1000 (2014) doi:10.1016/j.neuron.2014.02.022
Kinnamon SC and Finger TE. A taste for ATP: neurotransmission in taste buds. Front Cell Neurosci 7:264 (2013) doi:10.3389/fncel.2013.00264
Roper SD. Taste buds as peripheral chemosensory processors. Semin Cell Dev Biol 24:71-9 (2013) doi:10.1016/j.semcdb.2012.12.002
Kinnamon SC. Taste receptor signalling - from tongues to lungs. Acta Physiol (Oxf) 204:158-68 (2012) doi:10.1111/j.1748-1716.2011.02308.x
Kinnamon SC. Neurosensory transmission without a synapse: new perspectives on taste signaling. BMC Biol 11:42 (2013) doi:10.1186/1741-7007-11-42
Chaudhari N and Roper SD. The cell biology of taste. J Cell Biol 190:285-96 (2010) doi:10.1083/jcb.201003144
Vandenbeuch A and Kinnamon SC. Why do taste cells generate action potentials? J Biol 8:42 (2009) doi:10.1186/jbiol138
Chandrashekar J et al. The receptors and cells for mammalian taste. Nature 444:288-94 (2006) doi:10.1038/nature05401
Vandenbeuch A et al. Role of the ectonucleotidase NTPDase2 in taste bud function. Proc Natl Acad Sci U S A 110:14789-94 (2013) doi:10.1073/pnas.1309468110
Taruno A et al. CALHM1 ion channel mediates purinergic neurotransmission of sweet, bitter and umami tastes. Nature 495:223-6 (2013) doi:10.1038/nature11906
Gao N et al. Voltage-gated sodium channels in taste bud cells. BMC Neurosci 10:20 (2009) doi:10.1186/1471-2202-10-20
Zheng W et al. A novel PKD2L1 C-terminal domain critical for trimerization and channel function. Sci Rep 5:9460 (2015) doi:10.1038/srep09460
Shimada S et al. Acid-sensing ion channels in taste buds. Arch Histol Cytol 69:227-31 (2006) doi:10.1679/aohc.69.227
Dando R and Roper SD. Acetylcholine is released from taste cells, enhancing taste signalling. J Physiol 590:3009-17 (2012) doi:10.1113/jphysiol.2012.232009
Kaya N et al. A paracrine signaling role for serotonin in rat taste buds: expression and localization of serotonin receptor subtypes. Am J Physiol Regul Integr Comp Physiol 286:R649-58 (2004) doi:10.1152/ajpregu.00572.2003
PubMed ids linked to this entry: 14715493, 17108952, 17287577, 19284629, 19439032, 20696704, 21481196, 22570381, 23261954, 23467090, 23587289, 23959882, 24385952, 24607224, 25820328
